12-Hydroxy-5,8,10,14-eicosatetraenoic Acid
Homo sapiens, Comparative Toxicogenomics Database, MeSH D019377

12-Hydroxy-5,8,10,14-eicosatetraenoic Acid results in increased activity of protein:
- EPHX2, NFKB1, RELA (PMID 25600587)

12-Hydroxy-5,8,10,14-eicosatetraenoic Acid results in increased expression of mRNA:
- NPPA, NPPB (PMID 25600587)
- VEGFA (PMID 16638750)

12-Hydroxy-5,8,10,14-eicosatetraenoic Acid results in increased phosphorylation of protein:
- MAPK1, MAPK3 (PMID 25600587)

12-Hydroxy-5,8,10,14-eicosatetraenoic Acid results in decreased activity of protein:
- HSD11B2 (PMID 18032417)

12-Hydroxy-5,8,10,14-eicosatetraenoic Acid results in decreased expression of mRNA:
- HSD11B2 (PMID 18032417)

12-Hydroxy-5,8,10,14-eicosatetraenoic Acid results in increased expression of protein:
- VEGFA (PMID 16638750)

Interactions in context:
- ALOX12 protein results in increased chemical synthesis of 12-Hydroxy-5,8,10,14-eicosatetraenoic Acid (PMID 17027136)
- baicalein inhibits the reaction [ALOX12 protein results in increased chemical synthesis of 12-Hydroxy-5,8,10,14-eicosatetraenoic Acid] (PMID 17027136)
- kaempferol inhibits the reaction [ALOX12 protein results in increased chemical synthesis of 12-Hydroxy-5,8,10,14-eicosatetraenoic Acid] (PMID 17027136)
- Masoprocol inhibits the reaction [ALOX12 protein results in increased chemical synthesis of 12-Hydroxy-5,8,10,14-eicosatetraenoic Acid] (PMID 17027136)
- Quercetin inhibits the reaction [ALOX12 protein results in increased chemical synthesis of 12-Hydroxy-5,8,10,14-eicosatetraenoic Acid] (PMID 17027136)
- Resveratrol inhibits the reaction [ALOX12 protein results in increased chemical synthesis of 12-Hydroxy-5,8,10,14-eicosatetraenoic Acid] (PMID 17027136)
- APP protein modified form results in increased secretion of 12-Hydroxy-5,8,10,14-eicosatetraenoic Acid (PMID 28721267)
- CNB 001 inhibits the reaction [APP protein modified form results in increased secretion of 12-Hydroxy-5,8,10,14-eicosatetraenoic Acid] (PMID 28721267)
- Dronabinol inhibits the reaction [APP protein modified form results in increased secretion of 12-Hydroxy-5,8,10,14-eicosatetraenoic Acid] (PMID 28721267)
- L 685458 inhibits the reaction [APP protein modified form results in increased secretion of 12-Hydroxy-5,8,10,14-eicosatetraenoic Acid] (PMID 28721267)
- 12-Hydroxy-5,8,10,14-eicosatetraenoic Acid inhibits the reaction [baicalein results in increased activity of HSD11B2 protein] (PMID 18032417)
- 12-Hydroxy-5,8,10,14-eicosatetraenoic Acid inhibits the reaction [Masoprocol results in increased activity of HSD11B2 protein] (PMID 18032417)
- 12-Hydroxy-5,8,10,14-eicosatetraenoic Acid inhibits the reaction [Masoprocol results in increased expression of HSD11B2 mRNA] (PMID 18032417)
- [Masoprocol co-treated with 12-Hydroxy-5,8,10,14-eicosatetraenoic Acid] results in decreased expression of HSD11B2 protein (PMID 18032417)
- Mifepristone inhibits the reaction [12-Hydroxy-5,8,10,14-eicosatetraenoic Acid results in decreased activity of HSD11B2 protein] (PMID 18032417)

Effects on cell and tissue processes:
- 12-Hydroxy-5,8,10,14-eicosatetraenoic Acid affects arachidonic acid metabolic process, in Heart Ventricles, Myocytes, Cardiac, Cells, Cultured (PMID 25600587)
- [12-Hydroxy-5,8,10,14-eicosatetraenoic Acid affects arachidonic acid metabolic process] which results in decreased chemical synthesis of 11,12-epoxy-5,8,14-eicosatrienoic acid, in Heart Ventricles, Myocytes, Cardiac, Cells, Cultured (PMID 25600587)
- [12-Hydroxy-5,8,10,14-eicosatetraenoic Acid affects arachidonic acid metabolic process] which results in decreased chemical synthesis of 14,15-epoxy-5,8,11-eicosatrienoic acid, in Heart Ventricles, Myocytes, Cardiac, Cells, Cultured (PMID 25600587)
- [12-Hydroxy-5,8,10,14-eicosatetraenoic Acid affects arachidonic acid metabolic process] which results in increased chemical synthesis of 11,12-dihydroxyeicosatetraenoic acid, in Heart Ventricles, Myocytes, Cardiac, Cells, Cultured (PMID 25600587)
- [12-Hydroxy-5,8,10,14-eicosatetraenoic Acid affects arachidonic acid metabolic process] which results in increased chemical synthesis of 14,15-dihydroxyeicosatrienoic acid, in Heart Ventricles, Myocytes, Cardiac, Cells, Cultured (PMID 25600587)
- 2,4,3',5'-tetramethoxystilbene inhibits the reaction [[alanyl-tyrosyl-prolyl-glycyl-lysyl-phenylalanine affects arachidonic acid metabolic process] which results in increased abundance of 12-Hydroxy-5,8,10,14-eicosatetraenoic Acid], in Blood Platelets (PMID 35288162)
- [alanyl-tyrosyl-prolyl-glycyl-lysyl-phenylalanine affects arachidonic acid metabolic process] which results in increased abundance of 12-Hydroxy-5,8,10,14-eicosatetraenoic Acid, in Blood Platelets (PMID 35288162)
- [Arachidonic Acid affects arachidonic acid metabolic process] which results in increased abundance of 12-Hydroxy-5,8,10,14-eicosatetraenoic Acid, in Blood Platelets (PMID 35288162)
- baicalein inhibits the reaction [[alanyl-tyrosyl-prolyl-glycyl-lysyl-phenylalanine affects arachidonic acid metabolic process] which results in increased abundance of 12-Hydroxy-5,8,10,14-eicosatetraenoic Acid], in Blood Platelets (PMID 35288162)
- baicalein inhibits the reaction [[Arachidonic Acid affects arachidonic acid metabolic process] which results in increased abundance of 12-Hydroxy-5,8,10,14-eicosatetraenoic Acid], in Blood Platelets (PMID 35288162)
- [shuanghuang shengbai affects arachidonic acid metabolic process] which affects the abundance of 12-Hydroxy-5,8,10,14-eicosatetraenoic Acid, in Lung, Cell Line, Tumor (PMID 36933457)
- [shuanghuang shengbai affects arachidonic acid metabolic process] which affects the abundance of 12-Hydroxy-5,8,10,14-eicosatetraenoic Acid, in Lung, Cell Line, Tumor, Serum (PMID 36933457)
- 12-Hydroxy-5,8,10,14-eicosatetraenoic Acid results in increased cell motility, in Prostate, Cell Line, Tumor (PMID 21739938)
- 12-Hydroxy-5,8,10,14-eicosatetraenoic Acid inhibits the reaction [APP protein modified form results in decreased cellular metabolic process], in Neurons, Cell Line, Tumor (PMID 28721267)
- 12-Hydroxy-5,8,10,14-eicosatetraenoic Acid results in increased positive regulation of cardiac muscle hypertrophy, in Heart Ventricles, Myocytes, Cardiac, Cells, Cultured (PMID 25600587)
- 12-Hydroxy-5,8,10,14-eicosatetraenoic Acid results in increased positive regulation of cytosolic calcium ion concentration, in Neutrophils (PMID 10477044)
- (E)-3-((((6-(2-carboxyethenyl)-5-((8-(4-methoxyphenyl)octyl)oxy)-2-pyridinyl)methyl)thio)methyl)benzoic acid inhibits the reaction [12-Hydroxy-5,8,10,14-eicosatetraenoic Acid results in increased positive regulation of cytosolic calcium ion concentration], in Neutrophils (PMID 10477044)
- 12-Hydroxy-5,8,10,14-eicosatetraenoic Acid results in increased positive regulation of ERK1 and ERK2 cascade, in Heart Ventricles, Myocytes, Cardiac, Cells, Cultured (PMID 25600587)
- 12-Hydroxy-5,8,10,14-eicosatetraenoic Acid results in increased positive regulation of NF-kappaB transcription factor activity, in Heart Ventricles, Myocytes, Cardiac, Cells, Cultured (PMID 25600587)
